15-hydroxy-5,8,11,13-eicosatetraenoic acid
organism not stated, Comparative Toxicogenomics Database, MeSH C025984

15-hydroxy-5,8,11,13-eicosatetraenoic acid results in decreased activity of protein:
- ALOX5 (PMID 2849922)

Interactions in context:
- ALOX15 protein results in increased chemical synthesis of 15-hydroxy-5,8,11,13-eicosatetraenoic acid (PMID 2849922)
- HPGD protein results in increased metabolism of 15-hydroxy-5,8,11,13-eicosatetraenoic acid analog (PMID 25586183)
